Methyllycaconitine
KEGG compound C08699

## Properties
  Formula: C37H50N2O10
  Exact mass: 682.3465
  Mol weight: 682.80

## Classification
  Phytochemical compounds > Alkaloids > Alkaloids derived by amination reactions > Terpenoid alkaloids

## Cross-references
  CAS: 21019-30-7
  PubChem: 10892
  ChEBI: 43931
  KNApSAcK: C00001655 C00028578
  J-GLOBAL: J148.899F
